Caption: Schematic representation of PI3K/AKT/mTOR signaling pathway
Paper: Review of recent molecular pathology of bladder urothelial carcinoma. Peng Su, et al. Discov Oncol. 2025 Dec;16(NA). PMC11954783, F1
Pathway figure: Review of recent molecular pathology of bladder urothelial carcinoma
